Text mining of the figure suggests these Homo sapiens genes: MYO9B, KALRN, TGFB1, DCN, DLC1, IL6, AKAP13, EPS8, CDC42, TGFBR3, TGFBI, FBN1, C2, C3, GDNF, SERPINC1, F2, GPC1, COL4A2, VEGFA, CAV2, PTK2, C3AR1, DCC, ITGAV, TNC, ANGPT4, COL4A3, COL4A5, COL5A2, LAMB2, ITGB3, ITGA2, COL5A1, COL1A1, ITGA11, ITGB6, COL11A1, CYP11A1, MAPKAPK3, TACC1, APPL1, THBS1, TEK, TDRD7, CRYAA, FKBP8, CASP9, CASP3, BCL2, DIABLO, COL8A2, COL11A2, APAF1, BCL2L1, CASP7, CASP2, COL1A2, MMP14, GAS2, CD36, MMP2, BBC3, TP53AIP1, TP53, MDM2, AKT1, MDM4, FAS, RB1, IRF1, SLC23A2, DAP, AFAP1, COCH, TRAF3, OPA1, FOXC1, IFT74, XAF1, BCLAF1, LOXL1, TP63, SIX1, IFT81, ASAP3, C6, SSNA1, PAX2, FBLN2, ADAMTS10, SPARC, MMP21, ATF7, CRYBB2, FOXE3, MYOC, PXDN, ELN, OPTN, CYP1B1, GRP, BBS2, PTGFR, ATOH7, WDR19, IFT46, MSRB3, TNXB, PAX6, BCL2L13, IFT122, POMT1, RPGRIP1, MMP17, ARC, IFT54, TPO, WDR36, HIP1, SIX6, MMP11, EFEMP1, FBN2, PRSS56, LTBP2, GPX4, MAP2, MAPK8IP1, TGFB2

Caption: Metabolic pathway map created with GeneMania. Two gene products are linked if they participate in the same reaction within a pathway. Size of gray nodes indicate the likelihood of the gene belonging to the pathway (score), and thicker lines (edges) indicate a stronger relation. Data are collected from various sources such as Reactome and BioCyc, via PathwayCommons.
Paper: miRNAs and Genes Involved in the Interplay between Ocular Hypertension and Primary Open-Angle Glaucoma. Oxidative Stress, Inflammation, and Apoptosis Networks. Jorge Raga-Cervera, et al. J Clin Med. 2021 Jun;10(11):2227. PMC8196557, F6
Pathway figure: miRNAs and Genes Involved in the Interplay between Ocular Hypertension and Primary Open-Angle Glaucoma. Oxidative Stress, Inflammation, and Apoptosis Networks
